EC 3.6.1.7: acylphosphatase (BRENDA) (part 3 of 4)
Reaction: an acylphosphate + H2O = a carboxylate + phosphate

Chiti, F.; Taddei, N.; van Nuland, N.A.J.; Magherini, F.; Stefani, M.; Ramponi, G.; Dobson, C.M. Structural characterization of the transition state for folding of muscle acylphosphatase (1998), J. Mol. Biol., 283, 893-903.
Organisms: Homo sapiens
Protein: human; C21S mutant
Reaction and mechanism: an acylphosphate + H2O = a carboxylate + phosphate (reaction mechanism); an acylphosphate + H2O = a carboxylate + phosphate (thermodynamic data)
Substrates and products: acylphosphate + H2O -> carboxylate + phosphate (specifically catalyzes the hydrolysis of the carboxyl-phosphate bond of various acylphosphates)
Inhibitors (-): phosphate (competitive inhibition; phosphate: competitive inhibition, addition of very low concentrations of phosphate causes a strong stabilisation of AcP against chemical denaturation)
KM: kinetic characterization, kinetic data
Source tissue: muscle
Variants: C21S
Subunits: monomer (monomeric alpha,beta protein)
Stability: addition of very low concentrations of phosphate causes a strong stabilisation of AcP against chemical denaturation; glucose stabilizes, denaturation midpoint of AcP shifts towards higher urea concentration upon the progressive addition of glucose, confirming that the conformational stability of the protein is higher in the presence of sugars; muscular enzyme, sensitive to urea: urea denaturation; study of unfolding and refolding kinetics, kinetic studies of stabilization
Organic solvents: 1,1,1,3,3,3-hexafluoro-2-propanol (most effective accelerator of both folding and unfolding, strongest stabilizer of alpha-helical structure in AcP. Strongest secondary structure stabilizer and most powerful folding accelerator when used at low concentrations, suggesting that the stabilisation of native-like secondary structure, in particular alpha-helical structure, is likely to play a role in AcP folding); 1-propanol (accelerator of both folding and unfolding, stabilizer of alpha-helical structure in AcP); 2,2,2-trifluoroethanol (most effective accelerator of both folding and unfolding, strongest stabilizer of alpha-helical structure in AcP); 2-propanol (accelerator of both folding and unfolding, stabilizer of alpha-helical structure in AcP); Ethanol (accelerator of both folding and unfolding, stabilizer of alpha-helical structure in AcP); Methanol (accelerator of both folding and unfolding, stabilizer of alpha-helical structure in AcP)
Cloning: C21S mutant
Purification: C21S mutant

Chiti, F.; van Nuland, N.A.J.; Taddei, N.; Magherini, F.; Stefani, M.; Ramponi, G.; Dobson, C.M. Conformational stability of muscle acylphosphatase: the role of temperature, denaturant concentration, and pH (1998), Biochemistry, 37, 1447-1455.
Organisms: Homo sapiens
Protein: human
Reaction and mechanism: an acylphosphate + H2O = a carboxylate + phosphate (thermodynamic analysis, studies and data)
Substrates and products: 1,3-diphosphoglycerate + H2O -> 3-phosphoglycerate + phosphate; acetyl phosphate + H2O -> acetate + phosphate; acylphosphate + H2O -> carboxylate + phosphate (specifically catalyzes the hydrolysis of the carboxyl-phosphate bond of various acylphosphates); carbamoyl phosphate + H2O -> carbamate + phosphate; succinoyl phosphate + H2O -> succinate + phosphate
Source tissue: muscle
pH optimum: muscle, pI: 11.4
pH range: 3.5-6.5 (pH range of maximum catalytic activity)
pH stability: studies on conformational stability of muscle acylphosphatase; 2.5-11 (stable between, enzyme is in its native state between, outside this pH range, stability of enzyme collapses abruptly, most probably due to excess of positive or negative charges present at low and high pH); 3.5-6.5 (highest conformational stability between); 5.5 (maximum stability near pH 5.5); 9.5 (highest stability against urea at pH 9.5)
Thermal stability: no cold denaturation; increase of urea concentration causes reduction of the thermoresistance of the protein; studies on conformational stability of muscle acylphosphatase
Stability: highest stability against urea is at pH 9.5; muscular enzyme, sensitive to urea: urea denaturation; no cold denaturation; studies on conformational stability of muscle acylphosphatase
Renaturation: renaturation after heat denaturation; renaturation after treatment with urea
Names used: two isoenzymatic forms: one prevalent in skeletal and cardiac muscle named muscle type, the other in red blood cells named erythrocyte or common type, even if both isoforms are expressed in all tissues

Stefani, M.; Ramponi, G. Acylphosphate phosphohydrolases (1995), Life Chem. Rep., 12, 271-301.
Organisms: Anas platyrhynchos, Equus caballus, Escherichia coli, Gallus gallus, Oryctolagus cuniculus, Rattus norvegicus, Saccharomyces cerevisiae, Sus scrofa, Vigna unguiculata, Bos taurus, Cavia porcellus, Chondrichthyes, Homo sapiens, Meleagris gallopavo
Protein: ox; bovine [Bos taurus]; guinea pig [Cavia porcellus]; small amounts [Chondrichthyes]; human [Homo sapiens]; turkey [Meleagris gallopavo]
Reaction and mechanism: an acylphosphate + H2O = a carboxylate + phosphate (reaction mechanism) [Gallus gallus, Homo sapiens, Bos taurus]; an acylphosphate + H2O = a carboxylate + phosphate (catalytic mechanism) [Gallus gallus, Homo sapiens]
Natural substrates and products: 1,3-diphosphoglycerate + H2O -> 3-phosphoglycerate + phosphate [Gallus gallus, Homo sapiens, Sus scrofa, Saccharomyces cerevisiae, Bos taurus, Oryctolagus cuniculus, Equus caballus]; carbamoyl phosphate + H2O -> carbamate + phosphate [Sus scrofa, Equus caballus]; carbamoyl phosphate + H2O -> carbamate + phosphate (acylphosphatase could have a function of controlling the intracellular levels of carbamoylphosphate by preventing the accumulation of this compound mainly in those tissues lacking the urea cycle enzymes. It could avoid the carbamylation of many proteins which results in modifications, inhibition of their functional properties) [Rattus norvegicus]; carbamoyl phosphate + H2O -> carbamate + phosphate (role in pyrimidine biosynthesis) [Rattus norvegicus]; role of acylphosphatase in pathologic situations [Homo sapiens]; possible acyphosphatase involvement in the regulation of ion transport, and of calcium uptake in sarcoplasmic reticulum [Homo sapiens]; possible role of acylphosphatase in cell differentiation [Gallus gallus, Homo sapiens]; acylphosphatase isoenzymes are probably involved in membrane ion transport, and glycolysis control [Gallus gallus, Meleagris gallopavo, Cavia porcellus, Homo sapiens, Rattus norvegicus, Sus scrofa, Saccharomyces cerevisiae, Bos taurus, Oryctolagus cuniculus, Anas platyrhynchos, Equus caballus]; enzyme thought to participate in the regulation of glycolytic pathways and the synthesis of pyrimidine [Homo sapiens, Oryctolagus cuniculus]; acylphosphatase increases the rate of Na+,K+-dependent ATP hydrolysis, acylphosphatase significantly stimulates the rate of ATP driven Na+ transport into sarcolemma vesicles: accelerrated hydrolysis of the phosphoenzyme may result in an enhanced activity of heart sarcolemma Na+,K+ pump, suggesting a potential role of acylphosphatase in the control of this active transport system [Homo sapiens, Bos taurus]; possible physiological role for acylphosphatase activity may be regulation of metabolic pathways involving 1,3-diphosphoglycerate and carbamoyl phosphate, e.g. glycolytic pathway and pyrimidine biosynthesis, by its ability to hydrolyze these substrates [Equus caballus]
Substrates and products: (Ca2+-Mg2+)-ATPase phosphorylated intermediate + H2O -> ? [Homo sapiens, Bos taurus, Equus caballus]; 1,3-diphosphoglycerate + H2O -> 3-phosphoglycerate + phosphate [Meleagris gallopavo, Rattus norvegicus]; acetyl phosphate + H2O -> acetate + phosphate [Gallus gallus, Cavia porcellus, Homo sapiens, Sus scrofa, Bos taurus, Oryctolagus cuniculus, Equus caballus]; acylphosphate + H2O -> carboxylate + phosphate (hydrolysis of acylphosphates both synthetic and physiologically relevant) [Gallus gallus, Meleagris gallopavo, Cavia porcellus, Homo sapiens, Rattus norvegicus, Sus scrofa, Saccharomyces cerevisiae, Bos taurus, Oryctolagus cuniculus, Anas platyrhynchos, Equus caballus]; acylphosphate + H2O -> carboxylate + phosphate (specifically catalyzes the hydrolysis of the carboxyl-phosphate bond of various acylphosphates) [Gallus gallus, Meleagris gallopavo, Cavia porcellus, Escherichia coli, Homo sapiens, Rattus norvegicus, Sus scrofa, Saccharomyces cerevisiae, Bos taurus, Oryctolagus cuniculus, Anas platyrhynchos, Equus caballus, Vigna unguiculata, Chondrichthyes]; benzoyl phosphate + H2O -> benzoate + phosphate [Gallus gallus, Meleagris gallopavo, Cavia porcellus, Homo sapiens, Rattus norvegicus, Sus scrofa, Bos taurus, Oryctolagus cuniculus, Equus caballus]; Ca2+-ATPase phosphoenzyme intermediate + H2O -> ? [Homo sapiens]; carbamoyl phosphate + H2O -> carbamate + phosphate [Meleagris gallopavo, Homo sapiens, Rattus norvegicus, Bos taurus]; DNA + H2O -> ? [Meleagris gallopavo, Homo sapiens, Bos taurus]; substrate specificity [Gallus gallus, Meleagris gallopavo, Homo sapiens, Sus scrofa, Bos taurus, Oryctolagus cuniculus, Equus caballus]; specifically catalyzes the hydrolysis of the carboxyl-phosphate bond of various acylphosphates [Gallus gallus, Meleagris gallopavo, Homo sapiens, Sus scrofa, Saccharomyces cerevisiae, Bos taurus, Oryctolagus cuniculus, Equus caballus]; Na+/K+-ATPase phosphoenzyme intermediate + H2O -> ? [Homo sapiens, Bos taurus]; succinoyl phosphate + H2O -> succinate + phosphate [Meleagris gallopavo, Homo sapiens, Bos taurus]
Inhibitors (-): Cl- [Bos taurus, Cavia porcellus, Equus caballus, Gallus gallus, Homo sapiens, Meleagris gallopavo]; Hg2+ [Gallus gallus, Homo sapiens]; Orotic acid [Equus caballus, Rattus norvegicus]; phosphate [Bos taurus, Rattus norvegicus, Sus scrofa]; phosphate (competitive inhibition) [Cavia porcellus, Equus caballus, Meleagris gallopavo]; phosphate (competitive inhibition; phosphate: competitive inhibition, muscular enzyme, native Ki: 2.29 mM, recombinant, expressed as fusion protein with glutathione S-transferase, Ki: 3.05) [Homo sapiens]; sulfate [Sus scrofa]
KM: kinetic data [Gallus gallus, Meleagris gallopavo, Cavia porcellus, Homo sapiens, Sus scrofa, Bos taurus, Oryctolagus cuniculus, Equus caballus]; 0.0000034 mM for Ca2+-ATPase phosphoenzyme intermediate (erythrocyte isoenzyme, phosphorylated intermediate of erythrocyte membrane Ca2+-ATPase) [Homo sapiens]; 0.000069 mM for Na+/K+-ATPase phosphoenzyme intermediate [Bos taurus]; 0.000147 mM for Na+/K+-ATPase phosphoenzyme intermediate [Homo sapiens]; 0.12 mM for benzoyl phosphate (erythrocyte enzyme) [Bos taurus]; 0.14 mM for benzoyl phosphate (brain, erythrocyte enzyme) [Equus caballus]; 0.15 mM for benzoyl phosphate (erythrocyte enzyme) [Homo sapiens]; 0.18 mM for benzoyl phosphate (erythrocyte isoenzyme) [Meleagris gallopavo]; 0.55 mM for 1,3-diphosphoglycerate (erythrocyte enzyme) [Homo sapiens]; 0.62 mM for 1,3-diphosphoglycerate (skeletal muscle enzyme) [Homo sapiens]; 0.7 mM for benzoyl phosphate (muscular isoenzyme) [Oryctolagus cuniculus]; 0.8 mM for benzoyl phosphate [Homo sapiens]; 0.8 mM for benzoyl phosphate (muscular isoenzyme) [Bos taurus]; 0.81 mM for benzoyl phosphate (muscle enzyme) [Equus caballus]; 0.81 mM for benzoyl phosphate (skeletal muscle enzyme) [Homo sapiens]; 0.85 mM for benzoyl phosphate [Homo sapiens]; 0.95 mM for benzoyl phosphate (brain, muscular isoenzyme) [Equus caballus]; 1 mM for benzoyl phosphate (muscular isoenzyme) [Meleagris gallopavo]; 2.9 mM for acetyl phosphate (erythrocyte enzyme) [Homo sapiens]; 4.2 mM for Carbamoyl phosphate (skeletal muscle enzyme) [Homo sapiens]; 5.42 mM for Carbamoyl phosphate (erythrocyte enzyme) [Homo sapiens]; 6.2 mM for acetyl phosphate (skeletal muscle enzyme) [Homo sapiens]
Specific activity: 7 µmol/min/mg (substrate carbamoyl phosphate, muscle isoenzyme) [Homo sapiens]; 22 µmol/min/mg (substrate carbamoyl phosphate, erythrocyte isoenzyme) [Homo sapiens]; 33 µmol/min/mg (substrate acetyl phosphate, muscle isoenzyme) [Homo sapiens]; 35 µmol/min/mg (substrate acetyl phosphate, erythrocyte isoenzyme) [Homo sapiens]; 1570 µmol/min/mg (substrate 1,3-diphosphoglycerate, muscle enzyme) [Homo sapiens]; 3500 µmol/min/mg [Cavia porcellus, Equus caballus]; 3500 µmol/min/mg (muscular isoenzyme) [Meleagris gallopavo]; 3600 µmol/min/mg [Cavia porcellus, Homo sapiens]; 3600 µmol/min/mg (muscle isoenzyme) [Oryctolagus cuniculus]; 3650 µmol/min/mg [Bos taurus]; 3650 µmol/min/mg (muscle enzyme) [Homo sapiens, Equus caballus]; 3700 µmol/min/mg (muscle enzyme) [Bos taurus]; 3744 µmol/min/mg (brain, muscle enzyme) [Equus caballus]; 5960 µmol/min/mg (muscle enzyme) [Gallus gallus]; 6900 µmol/min/mg (substrate 1,3-diphosphoglycerate, erythrocyte enzyme) [Homo sapiens]; 7000 µmol/min/mg [Homo sapiens]; 7000 µmol/min/mg (erythrocyte isoenzyme) [Bos taurus]; 7160 µmol/min/mg (skeletal muscle, substrate benzoyl phosphate, 25°C) [Sus scrofa]; 7500 µmol/min/mg (erythrocyte isoenzyme, substrate benzoyl phosphate, 25°C) [Homo sapiens]; 7500 µmol/min/mg (muscle enzyme, SH form) [Oryctolagus cuniculus]; 8500 µmol/min/mg (muscle, erythrocyte isoenzyme) [Gallus gallus]; 9000 µmol/min/mg (erythrocyte isoenzyme) [Meleagris gallopavo]; 10800 µmol/min/mg (testis, erythrocyte enzyme) [Sus scrofa]
Localisation: cytoplasm (cytosolic enzyme) [Gallus gallus, Meleagris gallopavo, Cavia porcellus, Homo sapiens, Rattus norvegicus, Sus scrofa, Saccharomyces cerevisiae, Bos taurus, Oryctolagus cuniculus, Anas platyrhynchos, Equus caballus]; sarcoplasmic reticulum [Equus caballus]
Source tissue: brain [Gallus gallus, Homo sapiens, Sus scrofa, Bos taurus, Equus caballus]; duodenum (small amounts of muscular isoenzyme) [Homo sapiens, Equus caballus]; erythrocyte [Gallus gallus, Homo sapiens, Bos taurus]; heart [Gallus gallus, Homo sapiens, Sus scrofa, Bos taurus, Equus caballus]; intestine (small amounts of muscular isoenzyme) [Homo sapiens, Equus caballus]; intestine (small intestine, erythrocyte isoenzyme) [Homo sapiens]; kidney [Gallus gallus]; kidney (small amounts of muscular isoenzyme) [Homo sapiens, Equus caballus]; liver [Gallus gallus, Rattus norvegicus]; liver (small amounts of muscular isoenzyme) [Homo sapiens, Equus caballus]; liver (erythrocyte isoenzyme very low) [Homo sapiens, Equus caballus]; lung (erythrocyte isoenzyme) [Homo sapiens]; widely distributed in varying tissues [Gallus gallus, Meleagris gallopavo, Cavia porcellus, Homo sapiens, Rattus norvegicus, Sus scrofa, Bos taurus, Oryctolagus cuniculus, Anas platyrhynchos, Equus caballus]; different distribution of each isoenzyme, erythrocyte and muscular enzyme, in different organs and tissues [Homo sapiens, Equus caballus]; muscle (skeletal muscle) [Gallus gallus, Meleagris gallopavo, Cavia porcellus, Homo sapiens, Rattus norvegicus, Sus scrofa, Bos taurus, Oryctolagus cuniculus, Anas platyrhynchos, Equus caballus]; muscle (erythrocyte isoenzyme very low in skeletal muscle) [Homo sapiens, Equus caballus]; seed [Vigna unguiculata]; spleen [Gallus gallus]; spleen (small amounts of muscular isoenzyme) [Homo sapiens, Equus caballus]; stomach (small amounts of muscular isoenzyme) [Homo sapiens, Equus caballus]; stomach (erythrocyte isoenzyme very low) [Homo sapiens, Equus caballus]; testis [Sus scrofa]; testis (common type enzyme) [Bos taurus]; testis (small amounts of muscular isoenzyme) [Homo sapiens, Equus caballus]; uterus (small amounts of muscular isoenzyme) [Homo sapiens, Equus caballus]
Post-translational modification: side-chain modification (skeletal muscle, acetylated at the NH2-terminus, Ac-Ala as the NH2-terminal residue) [Rattus norvegicus]; side-chain modification (erythrocyte isoenzyme, NH2-terminus is acetylated) [Bos taurus]; side-chain modification (muscular isoenzyme, acetylated at the N-terminus) [Homo sapiens]
Subunits: monomer [Gallus gallus, Meleagris gallopavo, Rattus norvegicus, Sus scrofa, Bos taurus, Oryctolagus cuniculus]; monomer (monomeric alpha,beta protein) [Homo sapiens, Equus caballus]
Molecular weight: 11370 Da (muscle, calculated from amino acid sequence) [Equus caballus]
pH optimum: muscle, pI: 11.4 [Homo sapiens, Equus caballus]; 4.8-5.8 [Homo sapiens]; 5.3 [Gallus gallus, Meleagris gallopavo, Cavia porcellus, Rattus norvegicus, Sus scrofa, Saccharomyces cerevisiae, Bos taurus, Oryctolagus cuniculus, Equus caballus]; 5.3 (skeletal muscle enzyme) [Homo sapiens]; 5.5 (erythrocyte enzyme) [Homo sapiens]
Stability: 8 M urea denaturation is biphasic, being more rapid in the first min then slowing progressively [Equus caballus]
Crystal structure: muscle enzyme, not suitable for X-ray diffraction [Equus caballus]; muscular isoenzyme [Oryctolagus cuniculus]; not suitable for X-ray diffraction [Sus scrofa, Oryctolagus cuniculus]; skeletal muscle enzyme [Sus scrofa]
Cloning: cDNA, erythrocyte isoenzyme [Homo sapiens]; expression in Escherichia coli using pT7.7 expression vector [Homo sapiens]
Purification: brain [Bos taurus]; muscle and liver [Equus caballus]; ox [Bos taurus]
Renaturation: renaturation after thermal denaturation, 65°C [Homo sapiens, Equus caballus]; renaturation after treatment with urea [Homo sapiens, Equus caballus]
Names used: two isoenzymes in all tissues, organs, and cell types checked: 1. muscular isoenzyme, IM, and 2. erythrocyte isoenzyme, IE, on the basis of the cell-type in which they are mostly represented and from which they are purified for the first time [Gallus gallus, Meleagris gallopavo, Homo sapiens, Rattus norvegicus, Sus scrofa, Bos taurus, Oryctolagus cuniculus, Anas platyrhynchos, Equus caballus]; two isoenzymatic forms: one prevalent in skeletal and cardiac muscle named muscle type, the other in red blood cells named erythrocyte or common type, even if both isoforms are expressed in all tissues [Meleagris gallopavo, Homo sapiens, Bos taurus]

Miyazono, K.I.; Kudo, N.; Tanokura, M. Cloning, purification, crystallization and preliminary crystallographic analysis of acylphosphatase from Pyrococcus horikoshii OT3 (2004), Acta Crystallogr. Sect. D, 60, 1135-1136.
Organisms: Pyrococcus horikoshii, Pyrococcus horikoshii OT-3
Protein: strain OT3 [Pyrococcus horikoshii, Pyrococcus horikoshii OT-3]
Substrates and products: 1,3-diphosphoglycerate + H2O -> 3-phosphoglycerate + phosphate [Pyrococcus horikoshii, Pyrococcus horikoshii OT-3]; acetyl phosphate + H2O -> acetate + phosphate [Pyrococcus horikoshii, Pyrococcus horikoshii OT-3]; benzoyl phosphate + H2O -> benzoate + phosphate [Pyrococcus horikoshii, Pyrococcus horikoshii OT-3]; beta-aspartyl phosphate + H2O -> aspartate + phosphate [Pyrococcus horikoshii, Pyrococcus horikoshii OT-3]; carbamoyl phosphate + H2O -> carbamate + phosphate [Pyrococcus horikoshii, Pyrococcus horikoshii OT-3]; succinyl phosphate + H2O -> succinate + phosphate [Pyrococcus horikoshii]
Crystal structure: sitting drop vapour diffusion method with potassium/sodium tartrate at pH 5.5 [Pyrococcus horikoshii]; sitting-drop vapour-diffusion method with postasium/sodium tartrate as the precipitant at pH 5.5. The crystals belong to space group P3(2)21, with approximate unit-cell parameters a = b = 86.7 A, c = 75.4 A and two monomers in the asymmetric unit [Pyrococcus horikoshii]
Cloning: expressed in Escherichia coli strain Rosetta [Pyrococcus horikoshii]; expression in Escherichia coli [Pyrococcus horikoshii]
Purification: ammonium sulfate fractionation and cation exchange chromatography [Pyrococcus horikoshii]
Names used: ACP [Pyrococcus horikoshii]

Zuccotti, S.; Rosano, C.; Ramazzotti, M.; Degl‘Innocenti, D.; Stefani, M.; Manao, G.; Bolognesi, M. Three-dimensional structural characterization of a novel Drosophila melanogaster acylphosphatase (2004), Acta Crystallogr. Sect. D, 60, 1177-1179.
Organisms: Drosophila melanogaster
Substrates and products: 1,3-bisphosphoglycerate + H2O -> 3-phosphoglycerate + phosphate; beta-aspartyl phosphate + H2O -> aspartate + phosphate; carbamoyl phosphate + H2O -> carbamate + phosphate
Crystal structure: crystals belong to the trigonal space group P3(1)21, with unit-cell parameters a = b = 45.8 A, c = 98.6 A, gamma = 120°, refinement to 1.5 A resolution; vapour diffusion method
Cloning: expressed in Escherichia coli
Names used: ACP; AcPDRo2

Cheung, Y.Y.; Allen, M.D.; Bycroft, M.; Wong, K.B. Crystallization and preliminary crystallographic analysis of an acylphosphatase from the hyperthermophilic archaeon Pyrococcus horikoshii (2004), Acta Crystallogr. Sect. D, 60, 1308-1310.
Organisms: Pyrococcus horikoshii
Substrates and products: 1,3-diphosphoglycerate + H2O -> 3-phosphoglycerate + phosphate; acetyl phosphate + H2O -> acetate + phosphate; carbamoyl phosphate + H2O -> carbamate + phosphate; succinyl phosphate + H2O -> succinate + phosphate
Crystal structure: sitting drop vapour diffusion method with sodium formate as precipitant; sitting-drop vapour-diffusion method using sodium formate as precipitant at 16°C. The crystals belong to space group P3(2)21, with unit-cell parameters a = b = 85.65 A, c = 75.51 A. The asymmetric unit contains two molecules of enzyme
Cloning: expressed in Escherichia coli strain C41
Purification: HiTrap SP HP column chromatography and Superdex 75 column chromatography

van Hoek, P.; Modesti, A.; Ramponi, G.; Kotter, P.; van Dijken, J.P.; Pron, J.T. Human acylphosphatase cannot replace phosphoglycerate kinase in Saccharomyces cerevisiae (2001), Antonie van Leeuwenhoek, 80, 11-17.
Organisms: Homo sapiens
Cloning: expression in Escherichia coli. Human acylphosphatase cannot replace phosphoglycerate kinase in Saccharomyces cerevisiae. The enzyme is not a useful tool to modify the ATP yield of glycolysis in Saccharomyces cerevisiae

Degl'Innocenti, D.; Ramazzotti, M.; Marzocchini, R.; Chiti, F.; Raugei, G.; Ramponi, G. Characterization of a novel Drosophila melanogaster acylphosphatase (2003), FEBS Lett., 535, 171-174.
Organisms: Drosophila melanogaster
Substrates and products: benzoylphosphate + H2O -> benzoate + phosphate
Inhibitors (-): phosphate (competitive)
Ki: 1.94 mM for phosphate
KM: 0.8 mM for benzoylphosphate
kcat: 735 s-1 for benzoylphosphate
Molecular weight: 11780 Da (electrospray mass spectrometry)
pH optimum: 4.8-5.8
Cloning: expression in Escherichia coli
Names used: AcPDRo2

Taddei, N.; Capanni, C.; Chiti, F.; Stefani, M.; Dobson, C.M.; Ramponi, G. Folding and aggregation are selectively influenced by the conformational preferences of the alpha-helices of muscle acylphosphatase (2001), J. Biol. Chem., 276, 37149-37154.
Organisms: Homo sapiens
Source tissue: muscle
Variants: the native state of the enzyme presents two alpha-helices. Equilibrium and kinetic measurements for folding indicate that only helix-2, spanning residues 55-67, is largely stabilized in the transition state for folding therfore playing a relevant role in this process. The aggregation rate appears to vary only for the variants in which the propensity of the region corresponding to helix-1, spanning residues 22-32, is changed. Mutations that stabilize the first helix slow down the aggregation process while those that destabilize it increase the aggregation rate

Zuccotti, S.; Rosano, C.; Bemporad, F.; Stefani, M.; Bolognesi, M. Preliminary characterization of two different crystal forms of acylphosphatase from the hyperthermophile archaeon Sulfolobus solfataricus (2005), Acta Crystallogr. Sect. F, F61, 144-146.
Organisms: Saccharolobus solfataricus
Substrates and products: 1,3-diphosphoglycerate + H2O -> 3-phosphoglycerate + phosphate; beta-aspartyl phosphate + H2O -> aspartate + phosphate; carbamoyl phosphate + H2O -> carbamate + phosphate
Molecular weight: 10000 Da (SDS-PAGE and ESI-MS)
Crystal structure: vapour diffusion method
Cloning: expressed in Escherichia coli strain DH5alpha
Names used: ACP

Yeung, R.C.; Lam, S.Y.; Wong, K.B. Crystallization and preliminary crystallographic analysis of human common-type acylphosphatase (2006), Acta Crystallogr. Sect. F, F62, 80-82.
Organisms: Homo sapiens
Substrates and products: 1,3-diphosphoglycerate + H2O -> 3-phosphoglycerate + phosphate; beta-aspartyl phosphate + H2O -> aspartate + phosphate; carbamoyl phosphate + H2O -> carbamate + phosphate
Molecular weight: 11300 Da (calculated from sequence of cDNA)
Crystal structure: sitting drop vapour diffusion method using polyethylene glycol 4000 as precipitant
Cloning: expressed in Escherichia coli strain C41
Purification: HiTrap SP HP column chromatography and Superdex 75 column chromatography
Names used: human common-type acylphosphatase

Cheung, Y.Y.; Lam, S.Y.; Chu, W.K.; Allen, M.D.; Bycroft, M.; Wong, K.B. Crystal structure of a hyperthermophilic archaeal acylphosphatase from Pyrococcus horikoshii - structural insights into enzymatic catalysis, thermostability, and dimerization (2005), Biochemistry, 44, 4601-4611.
Organisms: Pyrococcus horikoshii, Pyrococcus horikoshii DSM 12428
Protein: acyP (P84142) [Pyrococcus horikoshii, Pyrococcus horikoshii DSM 12428]
Substrates and products: 1,3-diphosphoglycerate + H2O -> 3-phosphoglycerate + phosphate [Pyrococcus horikoshii, Pyrococcus horikoshii DSM 12428]; acetyl phosphate + H2O -> acetate + phosphate [Pyrococcus horikoshii, Pyrococcus horikoshii DSM 12428]; benzoyl phosphate + H2O -> benzoate + phosphate [Pyrococcus horikoshii, Pyrococcus horikoshii DSM 12428]; carbamoyl phosphate + H2O -> carbamate + phosphate [Pyrococcus horikoshii, Pyrococcus horikoshii DSM 12428]; nucleoside diphosphate + H2O -> nucleoside phosphate + phosphate [Pyrococcus horikoshii, Pyrococcus horikoshii DSM 12428]; nucleoside triphosphate + H2O -> nucleoside diphosphate + phosphate [Pyrococcus horikoshii]; succinyl phosphate + H2O -> succinate + phosphate [Pyrococcus horikoshii]
KM: 0.12 mM for benzoyl phosphate (at 25°C and pH 5.3) [Pyrococcus horikoshii]; 0.12 mM for benzoyl phosphate (25-45°C, pH 5.3) [Pyrococcus horikoshii]
kcat: experimentally, it is impossible to assay the enzyme activity of the enzyme directly at 98°C because the uncatalyzed hydrolysis of the acyl-phosphate substrate is too fast at high temperatures to allow an accurate measurement of kinetic parameters. Instead, the kinetic parameters of the enzyme are measured at 25-45 °C and the kcat value of the enzyme at 98 °C is estimated by linear extrapolation of the Arrhenius plot. The estimated kcat value is 10000/s [Pyrococcus horikoshii]; 93.5 s-1 for benzoyl phosphate (at 25°C and pH 5.3) [Pyrococcus horikoshii]; 93.5 s-1 for benzoyl phosphate (25°C, pH 5.3) [Pyrococcus horikoshii]; 191 s-1 for benzoyl phosphate (at 30°C and pH 5.3) [Pyrococcus horikoshii]; 191 s-1 for benzoyl phosphate (30°C, pH 5.3) [Pyrococcus horikoshii]; 275 s-1 for benzoyl phosphate (at 35°C and pH 5.3) [Pyrococcus horikoshii]; 275 s-1 for benzoyl phosphate (35°C, pH 5.3) [Pyrococcus horikoshii]; 290 s-1 for benzoyl phosphate (at 40°C and pH 5.3) [Pyrococcus horikoshii]; 290 s-1 for benzoyl phosphate (40°C, pH 5.3) [Pyrococcus horikoshii]; 467 s-1 for benzoyl phosphate (at 45°C and pH 5.3) [Pyrococcus horikoshii]; 467 s-1 for benzoyl phosphate (45°C, pH 5.3) [Pyrococcus horikoshii]; 10000 s-1 for benzoyl phosphate (at 98°C and pH 5.3, estimation by linear extrapolation) [Pyrococcus horikoshii]
kcat/KM: 779 mM-1 s-1 for benzoyl phosphate (25 °C, pH 5.3) [Pyrococcus horikoshii]
Subunits: dimer (2 * 10128, in the crystal structure via antiparallel association of strand 4 with formation of nine interchain hydrogen bonds) [Pyrococcus horikoshii]; monomer (1 * 10128, enzyme in solution) [Pyrococcus horikoshii]; monomer (1 * 10129, calculated from sequence, although the enzyme exists as a monomer in solution, it can dimerize via antiparallel association of strand 4, the protein forms a dimer in the crystal structure via antiparallel association of strand 4) [Pyrococcus horikoshii]
Molecular weight: 10128 Da (1 * 10128, enzyme in solution) [Pyrococcus horikoshii]; 10128 Da (2 * 10128, in the crystal structure via antiparallel association of strand 4 with formation of nine interchain hydrogen bonds) [Pyrococcus horikoshii]; 10129 Da (1 * 10129, calculated from sequence, although the enzyme exists as a monomer in solution, it can dimerize via antiparallel association of strand 4, the protein forms a dimer in the crystal structure via antiparallel association of strand 4) [Pyrococcus horikoshii]; 10130 Da (mass spectrometry) [Pyrococcus horikoshii]
pH optimum: 5.3 [Pyrococcus horikoshii]; 5.3 (at 25°C) [Pyrococcus horikoshii]
Temperature optimum: 98 °C [Pyrococcus horikoshii]
Temperature range: 25-45 °C (turnover number increases 4fold by an increase of temperature from 25 to 45°C) [Pyrococcus horikoshii]
Thermal stability: 25-100 °C (At 25°C, the free energy of unfolding, midpoint of transition, and m value were 54.4 kJ/mol, 4.99 M, and 10.9 kJ/mol/M, respectively. The melting temperature is about 111.5°C. These data indicate that PhAcP is an extremely thermostable protein.) [Pyrococcus horikoshii]; 100 °C (stable up to) [Pyrococcus horikoshii]; 112 °C (melting temperature: 111.5°C) [Pyrococcus horikoshii]
Crystal structure: sitting-drop-vapor-diffusion method, 1.5 A crystal structure. The enzyme forms a dimer in the crystal structure via antiparallel association of strand 4 [Pyrococcus horikoshii]; sitting-drop-vapor-diffusion with sodium formate as precipitant at pH 6.0 [Pyrococcus horikoshii]
Cloning: expressed in Escherichia coli [Pyrococcus horikoshii]; expression in Escherichia coli [Pyrococcus horikoshii]
Names used: PhAcP [Pyrococcus horikoshii]

Miyazono, K.; Sawano, Y.; Tanokura, M. Crystal structure of acylphosphatase from hyperthermophilic archaeon Pyrococcus horikoshii OT3 (2004), Proc. Jpn. Acad. Ser. B, 80, 439-442.
Organisms: Pyrococcus horikoshii, Pyrococcus horikoshii OT-3
Organism: strain OT3 []

Miyazono, K.; Sawano, Y.; Tanokura, M. Crystal structure and structural stability of acylphosphatase from hyperthermophilic archaeon Pyrococcus horikoshii OT3 (2005), Proteins, 61, 196-205.
Organisms: Pyrococcus horikoshii, Pyrococcus horikoshii OT-3
Protein: strain OT3 [Pyrococcus horikoshii, Pyrococcus horikoshii OT-3]
Thermal stability: 90 °C (no disruption of three-dimensional structure when incubated at 90°C for 30min) [Pyrococcus horikoshii]
Stability: 5.7 M guanidinium chloride causes 50% denaturation of Pyrococccus horikoshii AcP [Pyrococcus horikoshii]
Crystal structure: sitting drop vapour diffusion [Pyrococcus horikoshii]
Cloning: expressed in Escherichia coli [Pyrococcus horikoshii]
Names used: ACP [Pyrococcus horikoshii]

Corazza, A.; Rosano, C.; Pagano, K.; Alverdi, V.; Esposito, G.; Capanni, C.; Bemporad, F.; Plakoutsi, G.; Stefani, M.; Chiti, F.; Zuccotti, S.; Bolognesi, M.; Viglino, P. Structure, conformational stability, and enzymatic properties of acylphosphatase from the hyperthermophile Sulfolobus solfataricus (2006), Proteins, 62, 64-79.
Organisms: Saccharolobus solfataricus
Substrates and products: benzoyl phosphate + H2O -> benzoate + phosphate
Inhibitors (-): phosphate
Ki: 1.78 mM for phosphate (0.1 M acetate buffer, pH 5.3, 25°C)
KM: 0.36 mM for benzoyl phosphate (0.1 M acetate buffer, pH 5.3, 25°C)
kcat: 198 s-1 for benzoyl phosphate (0.1 M acetate buffer, pH 5.3, 25°C); 850 s-1 for benzoyl phosphate (0.1 M acetate buffer, pH 5.3, 81°C)
pH optimum: 4.7-5.7 (0.1 M acetate buffer)
pH range: 3.5-8
Temperature range: 10-55 °C
Thermal stability: 100 °C (melting temperature)
Cloning: expressed in Escherichia coli
Names used: Sso AcP

Plakoutsi Georgi, P.G.; Bemporad Francesc, B.F.; Monti Mari, M.M.; Pagnozzi Daniel, P.D.; Pucci Pier, P.P.; Chiti Fabrizi, C.F. Exploring the mechanism of formation of native-like and precursor amyloid oligomers for the native acylphosphatase from Sulfolobus solfataricus (2006), Structure, 14, 993-1001.
Organisms: Saccharolobus solfataricus
Protein: acyP (Q97ZL0)
Variants: DELTAN11 (lacking 11 residues at the N terminus); DELTAN5 (lacking 5 residues at the N terminus); DELTAN8 (lacking 8 residues at the N terminus); F29L (single-point mutant from nonflexible regions); F88A (single substitution of residue from the flexible region 83-91); I72V (single-point mutant from nonflexible regions); K47A (single substitution of residue from the flexible region 44-61); N48A (single substitution of residue from the flexible region 44-61); V84A (single substitution of residue from the flexible region 83-91); V9A/F10A (double substitution within the region 1-12 that appears to be susceptible to proteolysis); Y45A (single substitution of residue from the flexible region 44-61); Y86A (single substitution of residue from the flexible region 83-91)
Stability: 30min stable in 20% trifluoroethanol at 25°C
Names used: native acylphosphatase; Sso AcP